Organism: Xenopus tropicalis (Western clawed frog) (Silurana tropicalis)

Sub-pathway: sarcosine from betaine
Step 1 of 2: Betaine--homocysteine S-methyltransferase 1, gene bhmt, UniProt Q5M8Z0, EC 2.1.1.5
  L-homocysteine + glycine betaine = N,N-dimethylglycine + L-methionine [RHEA:22336]
  Cofactors: Zn(2+)
  Location: Cytoplasm
  Function: Involved in the regulation of homocysteine metabolism. Converts betaine and homocysteine to dimethylglycine and methionine, respectively. This reaction is also required for the irreversible oxidation of choline (By similarity).

Pathway: betaine degradation (amine and polyamine degradation) in Xenopus tropicalis (Western clawed frog) (Silurana tropicalis).
